# Iopanoic acid
KEGG compound C08217

Properties
  Formula: C11H12I3NO2
  Exact mass: 570.8002
  Mol weight: 570.9319

Comment
  Same as: D01014

Cross-references
  CAS: 96-83-3
  PubChem: 10416
  ChEBI: 5951
  NIKKAJI: J3.973J
